Molecular regulation of brain metabolism underlying circadian epilepsy
Molecular regulation of brain metabolism underlying circadian epilepsy. Felix Chan, et al. Epilepsia. ;62(Suppl 1):S32-S48. PMC8744084, F2

Summary of the changes in the circadian molecular system and its downstream regulation of metabolism in epilepsy. The circadian molecular system is intimately implicated in epilepsy. Several studies demonstrate evidence of reduced expression of the two core genes that make up the positive limb, namely Clock and Bmal1, in various animal models of epilepsy. There are also numerous changes in the negative limb of the system. Per1 was shown to be acutely upregulated in various studies on epileptic animals. Triple knockout animals of the PAR bZIP transcription factors experience epilepsy, implicating the loss of these transcription factors in epilepsy. Finally, changes have also been reported in the Rev-erb and Ror system. Ror was reported to be reduced in epileptic tissue, whereas there are conflicting results regarding Rev-erb, with some studies reporting increased and some decreased expression in models of epilepsy. We also propose that circadian regulation of brain metabolism may represent the link between the circadian molecular system and epilepsy. These metabolic pathways were pyridoxal metabolism, mammalian target of rapamycin (mTOR) pathway, regulation of redox state, and epigenetic regulation by sirtuins. The pyridoxal metabolism, specifically pyridoxal kinase—a rate-limiting enzyme—has been shown to be under regulation of the PAR bZIP transcription factors. Reciprocal interaction between the mTOR signaling and circadian molecular system transcription, particularly Bmal1, was discussed. Dysfunction in the circadian molecular system has led to oxidative stress and dysregulated cellular redox state. Finally, sirtuins directly inhibit mTOR and are regulated by the circadian rhythm of redox state as exemplified by nicotinamide phosphoribosyltransferase (NAMPT) and nicotinamide adenine dinucleotide phosphate (NADPH) oscillation. Thus, the circadian molecular system directly modulates most of these metabolic pathways while also receiving reciprocal input from some of these metabolic pathways. mTORC, mTOR complex

Candidate Homo sapiens genes, from OCR of the figure and alias matching: NAMPT, SIRT1, BMAL1, CRY1, CLOCK, PER2, CRY2, DBP, HLF, TEF, MTOR, NFIL3, RORB, RORA, TSC1, TSC2
